# Apolipoprotein E (UniProt Q0ZCB4, BMDBP02132, locus 18q24)

Organism: Bos taurus
Type: enzyme
General function: Cell cycle control, cell division, chromosome partitioning

## Associated metabolites
Cholesterol